Nitroglycerin
Oryctolagus cuniculus, Comparative Toxicogenomics Database, MeSH D005996

Nitroglycerin results in increased localization of protein:
- AGT (PMID 15753949)

Nitroglycerin results in increased expression of protein:
- EDN1 (PMID 7539147)

Nitroglycerin results in decreased expression of protein:
- PRKG1 (PMID 11331261)

Nitroglycerin results in decreased phosphorylation of protein:
- VASP (PMID 11331261)

Interactions in context:
- Valsartan inhibits the reaction [Nitroglycerin results in increased localization of AGT protein] (PMID 15753949)

Effects on cell and tissue processes:
- Nitroglycerin inhibits the reaction [Fluorouracil results in increased vasoconstriction], in Aorta (PMID 8391384)
